Pathway figure: Store-operated Ca2+ entry in T cells
Paper: The calcium/NFAT pathway: role in development and function of regulatory T cells. Masatsugu Oh-hora, et al. Microbes Infect. ;11(5):612-619. PMC2696553, F1
Automatic matches of the figure's words to Homo sapiens gene names (unchecked): ORAI1, LCK, LAT, FOXP3

Caption: Store-operated Ca2+ entry in T cells. The binding of antigen/MHC complexes to the T cell receptor (TCR) triggers the activation of protein tyrosine kinases, such as LCK and ZAP70, which eventually results in tyrosine phosphorylation and activation of PLC-γ1. PLC-γ1 hydrolyzes the membrane phospholipid PIP2 to IP3 and DAG. IP3 opens IP3 receptors (IP3R), which permits Ca2+ efflux from ER Ca2+ stores. The ER Ca2+ sensors STIM1 and STIM2 sense the resulting reduction of ER Ca2+ stores via their paired N-terminal EF-hands located in the ER lumen. After Ca2+ dissociates from the EF-hands, STIM proteins aggregate into small clusters (“puncta”) in the ER membrane and trigger store-operated Ca2+ entry via the CRAC channel, ORAI1. Ca2+ influx elevates intracellular Ca2+ concentration and activates the calcineurin-NFAT pathway as well as regulating the CaMK-CREB pathway.
